Reaction: H(+) [side 1] + ADP [side 1] + 3'-S-hydroxy-pravastatin [side 2] + phosphate [side 1] = ATP [side 1] + 3'-S-hydroxy-pravastatin [side 1] + H2O [side 1]
Mass and charge balanced. Transport between compartments.

The same reaction in each source database:
- BiGG: ADP C10H12N5O10P2 [cytosol] + H+ [cytosol] + Phosphate [cytosol] + 3'-S-hydroxy-pravastatin [extracellular] = ATP C10H12N5O13P3 [cytosol] + H2O H2O [cytosol] + 3'-S-hydroxy-pravastatin [cytosol]

Names: Efflux of 3-S-hydroxy-pravastatin into bile

Source identifiers: BiGG 3HPVSteb
MetaNetX MNXR153953
